Pathway figure: Neurosteroid regulation of GABAA receptors: a role in catamenial epilepsy
Paper: Neurosteroid regulation of GABAA receptors: a role in catamenial epilepsy. Suchitra Joshi, et al. Brain Res. 2019 Jan 15;1703:31-40. PMC6107446, Figure 2
Possible Homo sapiens genes, matched automatically to the figure's text: DHRS9, TSPO, CYP21A2, STAR, SERPINB3, CYP11A1

Caption: Cytoplasmic cholesterol is transferred to the inner mitochondrial membrane by steroidogenic acute regulatory protein (StAR), also called translocator protein (TSPO), or peripheral benzodiazepine receptors. In the mitochondria, cholesterol is converted to pregnanolone by enzyme cytochrome P450 side-chain cleavage (P450scc) in a rate-limiting step. Pregnanolone is transferred back to the cytoplasm and gets converted to progesterone by enzyme 3β-hydroxysteroid dehydrogenase (3β-HSD). Circulating progesterone can also enter the neurosteroid synthetic pathway at this step. Subsequently, progesterone is converted to dihydroprogesterone by the enzyme 5α-reducatse (5α-R) in the 2nd rate-limiting step in this biosynthetic pathway. Finally, dihydroprogesterone is converted to tetrahydroprogesterone (THP), also called allopregnanolone, by the enzyme 3α-hydroxysteroid dehydrogenase (3α-HSD). Progesterone can also be converted to deoxycorticosterone and then to allotetrahydrodeoxycorticosterone (THDOC). Both allopregnanolone and allotetrahydrodeoxycorticosterone can activate GABAA receptors expressed in the same cell or surrounding cells.
